Organism: Caenorhabditis elegans

Components:
1. saeg-2 (Suppressor of activated egl-4 protein 2, UniProt Q03615)
2. hda-2 (Putative histone deacetylase 2, UniProt Q09440)
3. saeg-1 (Suppressor of activated egl-4 protein 1, UniProt Q20733)

EC: 3.5.1.98
Rhea reactions: RHEA:58196
Evidence: biological system reconstruction evidence based on inference from background scientific knowledge used in manual assertion (ECO:0005547)
References: PMID 21573134

Complex: HDA2-SAEG-1-SAEG-2 histone deacetylase complex
Complex Portal accession: CPX-26605

Class I histone deacetylase complex specifically recruited by activated nuclear egl-4 (O76360) to regulate gene expression related to behavioral and physiological responses to cGMP, including the regulation of the egg-laying rate and body length.

Properties: It is thought that saeg-2 serves as an anchor which simultaneously interacts with both saeg-1 and hda-2.

Gene Ontology: histone deacetylase activity (GO:0004407); histone deacetylase complex (GO:0000118); nucleus (GO:0005634)